# 8(R)-HPETE
KEGG compound C04822
Also called: (5Z,9E,11Z,14Z)-(8R)-8-Hydroperoxyeicosa-5,9,11,14-tetraenoate; (5Z,9E,11Z,14Z)-(8R)-8-Hydroperoxyicosa-5,9,11,14-tetraenoate

Properties:
* Formula: C20H32O4
* Exact mass: 336.2301
* Mol weight: 336.46

Reactions:
* Arachidonate + Oxygen <=> 8(R)-HPETE (R01594, EC 1.13.11.40)

Pathways:
* Arachidonic acid metabolism (map00590)
* Serotonergic synapse (map04726)

Classification:
* Lipids > FA  Fatty acyls > FA03 Eicosanoids > FA0306 Hydroxy/hydroperoxyeicosatetraenoic acids

Cross-references:
* PubChem: 7383
* ChEBI: 15629
* LIPIDMAPS: LMFA03060037
* NIKKAJI: J1.084.991H
